Phosphorylation on a His residue

Organism: Bacillus subtilis 168
Source: SubtiWiki functional category

Genes and their functions:
- bceS (BSU_30390): resistance against toxic peptides
- bglP (BSU_39270): beta-glucoside uptake and phosphorylation, control of licT activity
- cheA (BSU_16430): chemotactic signal modulator
- citS (BSU_07580): regulation of citrate uptake
- comP (BSU_31690): regulation of genetic competence and quorum sensing
- cssS (BSU_33020): control of cellular responses to protein secretion stress
- dctS (BSU_04450): regulation of the dctS-dctR-dctP operon
- degS (BSU_35500): regulation of degradative enzyme and genetic competence
- desK (BSU_19190): regulation of cold shock expression of des
- fruA (BSU_14400): fructose uptake and phosphorylation
- gamP (BSU_02350): glucosamine uptake and phosphorylation
- glcT (BSU_13880): control of glucose uptake
- glnK (BSU_02440): regulation of the glsA-glnT operon
- glpK (BSU_09290): glycerol utilization
- gmuA (BSU_05820): glucomannan uptake and phosphorylation
- kinA (BSU_13990): initiation of sporulation
- kinB (BSU_31450): initiation of sporulation
- kinC (BSU_14490): initiation of sporulation
- kinD (BSU_13660): initiation of sporulation
- levD (BSU_27070): fructose uptake and phosphorylation
- levE (BSU_27060): fructose uptake and phosphorylation, control of levR activity
- levR (BSU_27080): regulation of levan and fructose utilization
- liaS (BSU_33090): control of liaR activity in response to bacitracin
- licA (BSU_38570): lichenan uptake and phosphorylation
- licR (BSU_38600): regulation of lichenan utilization
- licT (BSU_39080): control of beta-glucan and beta-glucoside utilization
- lnrJ (BSU_08290): involved in resistance to linearmycin
- lytS (BSU_28930): control of pyruvate utilization
- malK (BSU_31520): regulation of malate uptake
- malP (BSU_08200): maltose uptake and phosphorylation
- manP (BSU_12010): mannose uptake and phosphorylation, control of manR activity
- manR (BSU_12000): regulation of mannose utilization
- mtlF (BSU_03982): mannitol uptake and phosphorylation
- natK (BSU_02730): regulation of the natA-natB operon
- phoR (BSU_29100): regulation of phosphate metabolism
- psdS (BSU_34710): resistance against toxic peptides
- ptsA (BSU_22230): uptake and phosphorylation of maltose, N-acetylglucosamine, sucrose, and trehalose
- ptsG (BSU_13890): glucose transport and phosphorylation, control of glcT activity
- ptsH (BSU_13900): PTS-dependent sugar transport and carbon catabolite repression
- ptsI (BSU_13910): PTS-dependent sugar transport
- resE (BSU_23110): regulation of aerobic and anaerobic respiration
- rhgK (BSU_06950): unknown
- sacY (BSU_38420): regulation of sucrose utilization
- spo0B (BSU_27930): initiation of sporulation
- walK (BSU_40400): control of cell wall metabolism
- ybdK (BSU_02010): unknown
- ycbM (BSU_02560): unknown
- yclK (BSU_03760): unknown
- ydfH (BSU_05410): control of ydfJ expression
- yhcY (BSU_09320): unknown
- ykoH (BSU_13260): unknown
- yrkO (BSU_26440): unknown
- yrkQ (BSU_26420): unknown
- yvfT (BSU_34070): unknown
- yvrG (BSU_33210): regulation cell surface maintenance
- ywpD (BSU_36350): unknown
- yxdK (BSU_39650): resistance against toxic peptides
- yxjM (BSU_38900): unknown
- yyzE (BSU_40120): unknown

Parent categories: Groups of genes > Phosphoproteins
